MNXR148156: phosphoinositide phospholipase C

Reaction: 1D-myo-inositol 1,4,5-trisphosphate (MNXM1103971) + H(+) (MNXM1) + a 1,2-diacyl-sn-glycerol (MNXM738562) = a 1-phosphatidyl-1D-myo-inositol 4,5-bisphosphate (MNXM732416) + H2O (WATER)
Mass and charge balanced.
EC numbers: 3.1.4.11 (phosphoinositide phospholipase C)

The same reaction in each source database:
- MetaCyc 3.1.4.11-RXN: a 1-phosphatidyl-1D-myo-inositol 4,5-bisphosphate + H2O => a 1,2-diacyl-sn-glycerol + D-myo-inositol (1,4,5)-trisphosphate + H+
